# L-threonine:tRNA(Thr) ligase (AMP-forming)
KEGG reaction R03663

## Equation
ATP + L-Threonine + tRNA(Thr) <=> AMP + Diphosphate + L-Threonyl-tRNA(Thr)

## Compounds
ATP (C00002, C10H16N5O13P3)
Diphosphate (C00013, H4P2O7)
AMP (C00020, C10H14N5O7P)
L-Threonine (C00188, C4H9NO3)
tRNA(Thr) (C01651)
L-Threonyl-tRNA(Thr) (C02992, C14H24NO12PR2(C5H8O6PR)n)

## Substrate-product pairs
tRNA(Thr) / L-Threonyl-tRNA(Thr) (RC00055)
L-Threonine / L-Threonyl-tRNA(Thr) (RC00523)

## Pathways
Aminoacyl-tRNA biosynthesis (map00970)

## Enzymes
threonine---tRNA ligase (EC 6.1.1.3)

## Orthologs
threonyl-tRNA synthetase (TARS, thrS, K01868): human TARS3, TARS1, TARS2; budding yeast THS1, MST1; Arabidopsis AT1G17960, AT1G18130, EMB2761, AT5G26830; E. coli thrS

## Cross-references
RHEA: 24627
